PTPN9
Organism: Homo sapiens
Modification: phosphorylation
Protein name: Tyrosine-protein phosphatase non-receptor type 9

Substrates and sites (the sources may list a subunit or partner of the modifying enzyme):
INSR: Tyr999 [SIGNOR; PMID 16679294]; Tyr1185 [SIGNOR; PMID 16679294]; Tyr1189 [SIGNOR; PMID 16679294]; Tyr1190 [SIGNOR; PMID 16679294]
NSF: Tyr83 [SIGNOR; PMID 15322554]